Th22 cell
Atlas of Inflammation Resolution. Organism: Homo sapiens.

Reactions and influences:
1. TGFB1 [dc/nkt/macrophage/cd4+tcell] => TGFB1 [secreted] (transport; PMID 16551245)
2. TGFB1 [secreted] activates th17 response [dc/nkt/macrophage/cd4+tcell]
3. TGFB1 [secreted] inhibits th22 response
4. IL6 [dc/nkt/macrophage/cd4+tcell] => IL6 [secreted] (transport; PMID 31795299)
5. IL6 [secreted] activates th17 response [dc/nkt/macrophage/cd4+tcell]
6. IL6 [secreted] activates th22 response
7. STAT3 [th22] => STAT3 {phosphorylated} [th22] (catalysed by receptor signaling pathway via jak-stat [th22]; PMID 33407883, 11035029)
8. IL22 [nucleus] => IL22 [th22] (translation; catalysed by STAT3 {phosphorylated} [th22], AHR [th22]; PMID 33407883, 29910812)
9. AHR [nucleus] => AHR [th22] (translation; catalysed by TNFR:TNF [th22], STAT3 {phosphorylated} [th22]; PMID 33622250)
10. IL22 [th22] => IL22 [secreted] (transport; PMID 33407883)
11. IL22 [th22] activates tissue regeneration (PMID 23530726)
12. IL22 [secreted] inhibits apoptosis (PMID 25793261)
13. IL6:IL6R [cytosol] activates IL6:IL6R [th22] (PMID 28069291, 23325835, 33622250)
14. IL6:IL6R [th22] activates receptor signaling pathway via jak-stat [th22] (PMID 31588227)
15. TNF:TNFRSF1A [cytosol] activates TNFR:TNF [th22] (PMID 33622250)

Genes: IL6, TGFB1, STAT3, IL22, TNF, TNFRSF1A, AHR

Outcomes and processes: th17 response, th22 response, receptor signaling pathway via jak-stat, tissue regeneration, apoptosis